tanshinone
Mus musculus, Comparative Toxicogenomics Database, MeSH C021751

Tanshinone results in decreased expression of mRNA:
- Cd36, Msr1, Pparg (PMID 20854809)
- Fos, Trp53 (PMID 36819991)
- Gsk3b (PMID 25186638)
- Myc (PMID 18344322)
- Olr1 (PMID 22677363)

Tanshinone results in increased expression of protein:
- Cdkn1b, Cebpa, Cebpb, Cebpe, Rb1 (PMID 18344322)
- Tgfb1, Vegfa (PMID 37643320)

Tanshinone results in increased expression of mRNA:
- Ctnnb1, Nanog, Pou5f1, Sox2, Vegfa (PMID 25186638)
- Rarb (PMID 18344322)

Tanshinone results in decreased expression of protein:
- Cd36, Cd68 (PMID 20854809)
- Myc (PMID 18344322)
- Nppb (PMID 37643320)
- Olr1 (PMID 22677363)

Interactions in context:
- NFE2L2 gene mutant form inhibits the reaction [[tanshinone co-treated with Acetaminophen] results in increased expression of ABCC2 mRNA] (PMID 35243748)
- NFE2L2 gene mutant form inhibits the reaction [[tanshinone co-treated with Acetaminophen] results in increased expression of ABCC2 protein] (PMID 35243748)
- [tanshinone co-treated with Acetaminophen] results in increased expression of ABCC2 mRNA (PMID 35243748)
- [tanshinone co-treated with Acetaminophen] results in increased expression of ABCC2 protein (PMID 35243748)
- NFE2L2 gene mutant form inhibits the reaction [[tanshinone co-treated with Acetaminophen] results in increased expression of ABCC4 mRNA] (PMID 35243748)
- NFE2L2 gene mutant form inhibits the reaction [[tanshinone co-treated with Acetaminophen] results in increased expression of ABCC4 protein] (PMID 35243748)
- [tanshinone co-treated with Acetaminophen] results in increased expression of ABCC4 mRNA (PMID 35243748)
- [tanshinone co-treated with Acetaminophen] results in increased expression of ABCC4 protein (PMID 35243748)
- tanshinone inhibits the reaction [Carbon Tetrachloride results in increased phosphorylation of AKT1 protein] (PMID 38348705)
- [indirubin co-treated with tanshinone] promotes the reaction [tetraarsenic tetrasulfide results in increased expression of AQP9 protein] (PMID 18344322)
- tanshinone promotes the reaction [tetraarsenic tetrasulfide results in increased expression of AQP9 mRNA] (PMID 18344322)
- tanshinone promotes the reaction [tetraarsenic tetrasulfide results in increased expression of AQP9 protein] (PMID 18344322)
- [tetraarsenic tetrasulfide co-treated with tanshinone co-treated with indirubin] results in increased expression of AQP9 protein (PMID 18344322)
- [[tetraarsenic tetrasulfide co-treated with tanshinone co-treated with indirubin] results in increased expression of AQP9 protein] which results in increased uptake of tetraarsenic tetrasulfide (PMID 18344322)
- [[tetraarsenic tetrasulfide co-treated with tanshinone] results in increased expression of AQP9 protein] which results in increased uptake of tetraarsenic tetrasulfide (PMID 18344322)
- 15-deoxyprostaglandin J2 inhibits the reaction [tanshinone results in decreased expression of CD36 mRNA] (PMID 20854809)
- tanshinone inhibits the reaction [15-deoxyprostaglandin J2 results in increased expression of CD36 mRNA] (PMID 20854809)
- tanshinone inhibits the reaction [Troglitazone results in increased expression of CD36 mRNA] (PMID 20854809)
- Troglitazone inhibits the reaction [tanshinone results in decreased expression of CD36 mRNA] (PMID 20854809)
- [tanshinone co-treated with indirubin] promotes the reaction [tetraarsenic tetrasulfide results in decreased expression of CDK2 protein] (PMID 18344322)
- [tanshinone co-treated with tetraarsenic tetrasulfide] promotes the reaction [indirubin results in decreased expression of CDK2 protein] (PMID 18344322)
- indirubin promotes the reaction [tanshinone promotes the reaction [tetraarsenic tetrasulfide results in increased expression of CDKN1B protein]] (PMID 18344322)
- indirubin promotes the reaction [tanshinone results in increased expression of CDKN1B protein] (PMID 18344322)
- tanshinone promotes the reaction [indirubin promotes the reaction [tetraarsenic tetrasulfide results in increased expression of CDKN1B protein]] (PMID 18344322)
- tanshinone promotes the reaction [tetraarsenic tetrasulfide results in increased expression of CDKN1B protein] (PMID 18344322)
- tetraarsenic tetrasulfide promotes the reaction [indirubin promotes the reaction [tanshinone results in increased expression of CDKN1B protein]] (PMID 18344322)
- [indirubin co-treated with tanshinone] promotes the reaction [tetraarsenic tetrasulfide results in increased expression of CEBPA protein] (PMID 18344322)
- [indirubin co-treated with tetraarsenic tetrasulfide] promotes the reaction [tanshinone results in increased expression of CEBPA protein] (PMID 18344322)
- [indirubin co-treated with tanshinone] promotes the reaction [tetraarsenic tetrasulfide results in increased expression of CEBPB protein] (PMID 18344322)
- [indirubin co-treated with tetraarsenic tetrasulfide] promotes the reaction [tanshinone results in increased expression of CEBPB protein] (PMID 18344322)
- [indirubin co-treated with tanshinone] promotes the reaction [tetraarsenic tetrasulfide results in increased expression of CEBPE protein] (PMID 18344322)
- [indirubin co-treated with tetraarsenic tetrasulfide] promotes the reaction [tanshinone results in increased expression of CEBPE protein] (PMID 18344322)
- tanshinone analog inhibits the reaction [Lipopolysaccharides results in decreased expression of DUSP1 protein] (PMID 29906494)
- tanshinone inhibits the reaction [Carbon Tetrachloride results in increased activity of GGT1 protein] (PMID 38348705)
- tanshinone inhibits the reaction [Carbon Tetrachloride results in increased activity of GPT protein] (PMID 38348705)
- tanshinone inhibits the reaction [Lithocholic Acid results in increased expression of GPT protein] (PMID 36804361)
- [tanshinone co-treated with tetraarsenic tetrasulfide] promotes the reaction [indirubin results in decreased phosphorylation of H1F2 protein] (PMID 18344322)
- tanshinone promotes the reaction [indirubin results in decreased phosphorylation of H1F2 protein] (PMID 18344322)
- indirubin promotes the reaction [[tetraarsenic tetrasulfide co-treated with tanshinone] inhibits the reaction [RARB protein binds to HDAC1 protein]] (PMID 18344322)
- [tanshinone co-treated with indirubin] inhibits the reaction [RARB protein binds to HDAC1 protein] (PMID 18344322)
- [tetraarsenic tetrasulfide co-treated with tanshinone] inhibits the reaction [RARB protein binds to HDAC1 protein] (PMID 18344322)
- tetraarsenic tetrasulfide promotes the reaction [[tanshinone co-treated with indirubin] inhibits the reaction [RARB protein binds to HDAC1 protein]] (PMID 18344322)
- tanshinone results in decreased expression of [HMGB1 protein binds to TLR4 protein] (PMID 39357688)
- tanshinone results in decreased expression of [HMGB1 protein results in increased expression of and results in increased secretion of TNF protein] (PMID 39357688)
- tanshinone results in decreased expression of [HMGB1 protein results in increased expression of IBA1 protein] (PMID 39357688)
- tanshinone results in decreased expression of [HMGB1 protein results in increased expression of MYD88 protein] (PMID 39357688)
- tanshinone results in decreased expression of [HMGB1 protein results in increased expression of TLR4 protein] (PMID 39357688)
- tanshinone results in decreased expression of [HMGB1 protein results in increased phosphorylation of and results in increased localization of NFKBIA protein] (PMID 39357688)
- tanshinone results in decreased expression of [HMGB1 protein results in increased phosphorylation of RELA protein] (PMID 39357688)
- tanshinone results in decreased expression of [TNF protein results in increased expression of and results in increased localization of and results in increased secretion of HMGB1 protein] (PMID 39357688)
- tanshinone results in decreased expression of [TNF protein results in increased expression of and results in increased secretion of HMGB1 protein] (PMID 39357688)
- tanshinone inhibits the reaction [Carbon Tetrachloride results in increased expression of HMOX1 protein] (PMID 38348705)
- tanshinone results in decreased expression of [TNF protein results in increased expression of IBA1 protein] (PMID 39357688)
- tanshinone inhibits the reaction [IL1B protein results in increased expression of MMP1 mRNA] (PMID 30098273)
- tanshinone analog inhibits the reaction [Lipopolysaccharides results in increased expression of IL6 protein] (PMID 29906494)
- tanshinone inhibits the reaction [Carbon Tetrachloride results in increased expression of KRAS protein] (PMID 38348705)
- tanshinone analog inhibits the reaction [Lipopolysaccharides results in increased phosphorylation of MAPK8 protein] (PMID 29906494)
- tanshinone analog inhibits the reaction [Lipopolysaccharides results in increased phosphorylation of MAPK9 protein] (PMID 29906494)
- [indirubin co-treated with tanshinone] promotes the reaction [tetraarsenic tetrasulfide results in decreased expression of MYC mRNA] (PMID 18344322)
- [indirubin co-treated with tanshinone] promotes the reaction [tetraarsenic tetrasulfide results in decreased expression of MYC protein] (PMID 18344322)
- [indirubin co-treated with tetraarsenic tetrasulfide] promotes the reaction [tanshinone results in decreased expression of MYC mRNA] (PMID 18344322)
- [indirubin co-treated with tetraarsenic tetrasulfide] promotes the reaction [tanshinone results in decreased expression of MYC protein] (PMID 18344322)
- NFE2L2 gene mutant form inhibits the reaction [[tanshinone co-treated with Acetaminophen] results in increased expression of NFE2L2 mRNA] (PMID 35243748, 35243748)
- NFE2L2 gene mutant form inhibits the reaction [[tanshinone co-treated with Acetaminophen] results in increased expression of NFE2L2 protein] (PMID 35243748, 35243748)
- [tanshinone co-treated with Acetaminophen] results in increased expression of NFE2L2 mRNA (PMID 35243748)
- [tanshinone co-treated with Acetaminophen] results in increased expression of NFE2L2 protein (PMID 35243748)
- tanshinone inhibits the reaction [Carbon Tetrachloride results in increased expression of NFE2L2 protein] (PMID 38348705)
- tanshinone promotes the reaction [Acetaminophen results in increased expression of NFE2L2 mRNA] (PMID 35243748)
- tanshinone analog inhibits the reaction [Lipopolysaccharides results in increased phosphorylation of NFKBIA protein] (PMID 29906494)
- tanshinone analog inhibits the reaction [Lipopolysaccharides results in increased expression of NOS2 protein] (PMID 29906494)
- tanshinone inhibits the reaction [Humic Substances results in increased expression of NOS2 protein] (PMID 24239652)
- tanshinone inhibits the reaction [lipoteichoic acid results in increased expression of NOS2 protein] (PMID 23500011)
- [tetraarsenic tetrasulfide co-treated with indirubin co-treated with tanshinone] results in increased ubiquitination of and results in increased degradation of PRAM1 protein (PMID 18344322)
- tanshinone inhibits the reaction [Humic Substances results in increased expression of PTGS2 protein] (PMID 24239652)
- tanshinone inhibits the reaction [lipoteichoic acid results in increased expression of PTGS2 protein] (PMID 23500011)
- [indirubin co-treated with tanshinone] promotes the reaction [tetraarsenic tetrasulfide results in increased expression of RARB mRNA] (PMID 18344322)
- [indirubin co-treated with tetraarsenic tetrasulfide] promotes the reaction [tanshinone results in increased expression of RARB mRNA] (PMID 18344322)
- [indirubin co-treated with tanshinone co-treated with tetraarsenic tetrasulfide] results in increased expression of RB1 protein (PMID 18344322)
- [indirubin co-treated with tanshinone co-treated with tetraarsenic tetrasulfide] results in increased phosphorylation of RB1 protein (PMID 18344322)
- [tanshinone co-treated with indirubin] results in increased expression of RB1 protein (PMID 18344322)
- [tanshinone co-treated with tetraarsenic tetrasulfide] results in increased expression of RB1 protein (PMID 18344322)
- tanshinone results in decreased expression of [TNF protein results in increased phosphorylation of RELA protein] (PMID 39357688)
- tanshinone analog inhibits the reaction [Lipopolysaccharides results in increased expression of TNF protein] (PMID 29906494)
- tanshinone results in decreased expression of [TNF protein binds to TNFRSF1A protein] (PMID 39357688)
- tanshinone results in decreased expression of [TNF protein results in increased expression of TNFRSF1A protein] (PMID 39357688)
- tanshinone results in decreased expression of [TNF protein results in increased expression of TRAF2 protein] (PMID 39357688)

Effects on cell and tissue processes:
- tanshinone inhibits the reaction [Carbon Tetrachloride results in increased alkaline phosphatase activity], in Serum (PMID 38348705)
- tanshinone inhibits the reaction [[Lithocholic Acid affects bile acid metabolic process] which results in increased abundance of Bile Acids and Salts], in Plasma (PMID 36804361)
- tanshinone inhibits the reaction [cobaltous chloride results in decreased cell population proliferation], in Skin, Epithelial Cells, Cells, Cultured (PMID 25186638)
- tanshinone inhibits the reaction [Carbon Tetrachloride results in increased collagen fibril organization], in Liver (PMID 38348705)
- tanshinone inhibits the reaction [[Carbon Tetrachloride results in increased collagen fibril organization] which results in increased abundance of Hydroxyproline], in Liver (PMID 38348705)
- NFE2L2 gene mutant form inhibits the reaction [tanshinone inhibits the reaction [Acetaminophen results in decreased creatinine metabolic process]], in Serum (PMID 35243748)
- NFE2L2 gene mutant form inhibits the reaction [tanshinone inhibits the reaction [[Acetaminophen results in decreased creatinine metabolic process] which results in increased abundance of Creatinine]], in Serum (PMID 35243748)
- tanshinone inhibits the reaction [Acetaminophen results in decreased creatinine metabolic process], in Serum (PMID 35243748)
- tanshinone inhibits the reaction [[Acetaminophen results in decreased creatinine metabolic process] which results in increased abundance of Creatinine], in Serum (PMID 35243748)
- tanshinone inhibits the reaction [[Carbon Tetrachloride results in increased detection of oxidative stress] which results in decreased abundance of Glutathione], in Liver (PMID 38348705)
- tanshinone inhibits the reaction [[Carbon Tetrachloride results in increased detection of oxidative stress] which results in decreased superoxide dismutase activity], in Liver (PMID 38348705)
- tanshinone inhibits the reaction [[Carbon Tetrachloride results in increased detection of oxidative stress] which results in increased abundance of Malondialdehyde], in Liver (PMID 38348705)
- tanshinone promotes the reaction [INS protein results in increased establishment of protein localization to plasma membrane], in 3T3-L1 Cells (PMID 30591588)
- tanshinone promotes the reaction [[INS protein results in increased establishment of protein localization to plasma membrane] which affects the localization of SLC2A4 protein], in 3T3-L1 Cells (PMID 30591588)
- tanshinone inhibits the reaction [Carbon Tetrachloride results in increased L-aspartate:2-oxoglutarate aminotransferase activity], in Serum (PMID 38348705)
- tanshinone inhibits the reaction [Lithocholic Acid results in increased leukocyte migration involved in inflammatory response], in Liver (PMID 36804361)
- tanshinone results in increased negative regulation of apoptotic DNA fragmentation, in Heart (PMID 37643320)
- tanshinone results in increased negative regulation of apoptotic process, in Heart (PMID 37643320)
- tanshinone results in increased positive regulation of cell death, in Microglia, Cell Line (PMID 23942037)
- tanshinone analog inhibits the reaction [Lipopolysaccharides results in increased positive regulation of I-kappaB kinase/NF-kappaB signaling], in RAW 264.7 Cells (PMID 29906494)
- tanshinone analog inhibits the reaction [Lipopolysaccharides results in increased positive regulation of inflammatory response], in RAW 264.7 Cells (PMID 29906494)
- tanshinone inhibits the reaction [HMGB1 protein results in increased positive regulation of microglial cell activation], in Brain, Microglia, Cell Line (PMID 39357688)
- tanshinone inhibits the reaction [TNF protein results in increased positive regulation of microglial cell activation], in Brain, Microglia, Cell Line (PMID 39357688)
- tanshinone analog inhibits the reaction [Lipopolysaccharides results in decreased positive regulation of mitochondrial membrane potential], in RAW 264.7 Cells (PMID 29906494)
- tanshinone inhibits the reaction [HMGB1 protein results in increased positive regulation of neuron apoptotic process], in Brain, Microglia, Cell Line, Neurons (PMID 39357688)
- tanshinone analog inhibits the reaction [Lipopolysaccharides results in increased positive regulation of nitric oxide biosynthetic process], in RAW 264.7 Cells (PMID 29906494)
- tanshinone analog inhibits the reaction [Lipopolysaccharides results in increased positive regulation of p38MAPK cascade], in RAW 264.7 Cells (PMID 29906494)
- tanshinone analog inhibits the reaction [Lipopolysaccharides results in increased positive regulation of protein import into nucleus], in RAW 264.7 Cells (PMID 29906494)
- tanshinone analog inhibits the reaction [[Lipopolysaccharides results in increased positive regulation of protein import into nucleus] which affects the localization of RELA protein], in RAW 264.7 Cells (PMID 29906494)
- tanshinone analog inhibits the reaction [Lipopolysaccharides results in increased positive regulation of reactive oxygen species biosynthetic process], in RAW 264.7 Cells (PMID 29906494)
- tanshinone inhibits the reaction [Glucose results in increased reactive oxygen species biosynthetic process], in Kidney, Mesangial Cells, Cell Line, Transformed, Intracellular Space (PMID 31525975)
- tanshinone inhibits the reaction [Carbon Tetrachloride results in decreased superoxide dismutase activity], in Liver (PMID 38348705)
- tanshinone results in increased xenobiotic metabolic process, in Kidney (PMID 35243748)
- [tanshinone results in increased xenobiotic metabolic process] which results in increased abundance of Acetaminophen, in Kidney (PMID 35243748)
- [tanshinone results in increased xenobiotic metabolic process] which results in increased abundance of acetaminophen glucuronide, in Kidney (PMID 35243748)
- [tanshinone results in increased xenobiotic metabolic process] which results in increased abundance of acetaminophen sulfate ester, in Kidney (PMID 35243748)
- [tanshinone results in increased xenobiotic metabolic process] which results in increased export of N-acetyl-4-benzoquinoneimine, in Kidney (PMID 35243748)
